Reaction: H(+) [side 1] + ADP [side 1] + Cd(2+) [side 1] + phosphate [side 1] = ATP [side 1] + Cd(2+) [side 2] + H2O [side 1]
Mass and charge balanced. Transport between compartments.
Compounds:
- H(+) (MNXM1; mnx:PROTON), H, charge 1, SMILES [H+]
- ADP (MNXM40333; chebi:456216), C10H12N5O10P2, charge -3, SMILES NC1=NC=NC2=C1N=CN2[C@@H]1O[C@H](COP(=O)([O-])OP(=O)([O-])[O-])[C@@H](O)[C@H]1O
- Cd(2+) (MNXM733186; chebi:48775), Cd, charge 2, SMILES [Cd+2]
- phosphate (MNXM9; chebi:43474), HO4P, charge -2, SMILES [H]OP(=O)([O-])[O-]
- ATP (MNXM3; chebi:30616), C10H12N5O13P3, charge -4, SMILES NC1=NC=NC2=C1N=CN2[C@@H]1O[C@H](COP(=O)([O-])OP(=O)([O-])OP(=O)([O-])[O-])[C@@H](O)[C@H]1O
- H2O (WATER; mnx:WATER), H2O, charge 0, SMILES [H]O[H]

The same reaction in each source database:
- BiGG: ADP C10H12N5O10P2 [cytosol] + Cadmium [cytosol] + H+ [cytosol] + Phosphate [cytosol] = ATP C10H12N5O13P3 [cytosol] + H2O H2O [cytosol] + Cadmium [extracellular]
- ModelSEED: H2O [inside] + ATP [inside] + Cd2+ [outside] = ADP [inside] + Phosphate [inside] + H+ [inside] + Cd2+ [inside]

Names: cadmium transport in via ABC system; CD2abc2
EC numbers: 3.6.3.46 (Transferred entry: 7.2.2.2)
Source identifiers: BiGG CD2abc2, ModelSEED rxn10453
MetaNetX MNXR96496
